A biochemical reaction

[Equation]
Dihydrocortisol + NADP+ <=> Cortisol + NADPH + H+

[Compounds]
* NADPH (C00005, C21H30N7O17P3)
* NADP+ (C00006, C21H29N7O17P3)
* H+ (C00080, H)
* Cortisol (C00735, C21H30O5)
* Dihydrocortisol (C05471, C21H32O5)

[Substrate-product pairs]
* NADPH / NADP+ (RC00001)
* Cortisol / Dihydrocortisol (RC00145)

[Pathways]
* Steroid hormone biosynthesis (map00140)
* Metabolic pathways (map01100)

Name of this reaction: 11beta,17alpha,21-trihydroxy-5beta-pregnane-3,20-dione:NADP+ delta4-oxidoreductase
KEGG reaction R02841
Also called: 3-oxo-5beta-steroid:NADP+ delta4-oxidoreductase

[Enzymes]
* Delta4-3-oxosteroid 5beta-reductase (EC 1.3.1.3)

[Orthologs]
* 3-oxo-5-beta-steroid 4-dehydrogenase (AKR1D1, K00251): human AKR1D1
